Pathway figure: Mass spectrometry imaging for in situ kinetic histochemistry
Paper: Mass spectrometry imaging for in situ kinetic histochemistry. Katherine B. Louie, et al. Sci Rep. 2013;3:1656. PMC3625901, F2
Candidate Mus musculus genes, from OCR of the figure and alias matching: Fas, H20, Th

Caption: Hydrogen atoms highlighted in red indicate the location on a newly synthesized fatty acid where deuterium may replace hydrogen, as well as the locations on metabolic precursor molecules.
